References for The Immunophilin-like Prolyl:peptidyl Isomerase Regulator (I-PPI) Family (TC 8.A.11)
============================================================

Bouchard, R., A. Bailly, J.J. Blakeslee, S.C. Oehring, V. Vincenzetti, O.R. Lee, I. Paponov, K. Palme, S. Mancuso, A.S. Murphy, B. Schulz, and M. Geisler. (2006). Immunophilin-like TWISTED DWARF1 modulates auxin efflux activities of Arabidopsis P-glycoproteins. J. Biol. Chem. 281: 30603-30612.
Meissner, G. (2017). The structural basis of ryanodine receptor ion channel function. J Gen Physiol. [Epub: Ahead of Print]
Wang, L., B. Fu, W. Li, G. Patil, L. Liu, M.E. Dorf, and S. Li. (2017). Comparative influenza protein interactomes identify the role of plakophilin 2 in virus restriction. Nat Commun 8: 13876.